Ints15 mouse PMID:36851842
Organism: Mus musculus
Type: Gene Ontology causal activity model

Activities:
1. activity of Ints15 [PMID 36851842]
   is causally upstream of or within mRNA splicing, via spliceosome [PMID 36851842]
2. activity of Ints15 [PMID 36851842]
   is causally upstream of or within eye development [PMID 36851842]
3. activity of Ints15 [PMID 36851842]
   is causally upstream of or within protein-containing complex binding [PMID 36851842]
4. activity of Ints15 [PMID 36851842]
   is causally upstream of or within brain development [PMID 36851842]

Gene products: Ints15